MNXR117067: manganoxidase

Reaction: 4 H(+) + 4 Mn(2+) + O2 = 4 Mn(3+) + 2 H2O
Mass and charge balanced.
Compounds:
- H(+) (MNXM1; mnx:PROTON), H, charge 1, SMILES [H+]
- Mn(2+) (MNXM2255; chebi:29035), Mn, charge 2, SMILES [Mn+2]
- O2 (MNXM735438; chebi:15379), O2, charge 0, SMILES O=O
- Mn(3+) (MNXM3654; chebi:29041), Mn, charge 3, SMILES [Mn+3]
- H2O (WATER; mnx:WATER), H2O, charge 0, SMILES [H]O[H]
EC numbers: 1.11.1.13 (manganese peroxidase); 1.16.3.-; 1.16.3.3 (manganese oxidase); 2.4.1.25 (4-alpha-glucanotransferase); 2.4.1.8 (maltose phosphorylase); 3.2.1.20 (alpha-glucosidase); 4.2.1.131 (carotenoid 1,2-hydratase)

The same reaction in each source database:
- KEGG R11881: 4 Manganese(2+) + Oxygen + 4 H+ <=> 4 Manganese(3+) + 2 H2O
- MetaCyc RXN-11646 (manganoxidase; Mn(II):oxygen oxidoreductase): 4 Mn2+ + dioxygen + 4 H+ => 4 Mn3+ + 2 H2O
- Rhea 52244: 4 Mn(2+) + O2 + 4 H(+) = 4 Mn(3+) + 2 H2O
- ModelSEED rxn22017 (manganoxidase; Amylomaltase (maltopentaose); Amylomaltase (maltotetraose); Amylomaltase (maltotriose); Maltodextrin glucosidase (maltotriose); Maltose:orthophosphate 1-beta-D-glucosyltransferase; Maltose:phosphate 1-beta-D-glucosyltransferase; Mn(II):hydrogen-peroxide oxidoreductase; Mn(II):oxygen oxidoreductase; Mn-dependent (NADH-oxidizing) peroxidase; RXN-11646.c; lycopene hydro-lyase (1-hydroxy-1,2-dihydrolycopene-forming); maltose:phosphate 1-beta-D-glucosyltransferase; maltosephosphorylase; manganese oxidase; manganese peroxidase; peroxidase-M2): O2 + 4 Mn2+ + 4 H+ = 2 H2O + 4 Manganese(3+)
- ModelSEED rxn44392 (manganoxidase): O2 + 4 Mn2+ + 4 H+ = 2 H2O + 4 Manganese(3+)
